dlg4b (ZFIN:ZDB-GENE-040628-3)
GO-CAM causal activity model. Organism: Danio rerio.

Annotated activities:
- dlg4b has protein heterodimerization activity; input nhsl1b [physical interaction: PMID 21693519]